C5a-C6a:S2a+*-*+O6a:C8y+O5a-C8y+O6a
KEGG reaction class RC00174 (atom-type changes at the reaction centre, the different atoms and the matched atoms)

Substrate-product pairs:
3-Hydroxybenzoate / 3-Hydroxybenzoyl-CoA
2-Hydroxy-7-methoxy-5-methyl-1-naphthoate / 2-Hydroxy-7-methoxy-5-methyl-1-naphthoyl-CoA
4-Fluorobenzoate / 4-Fluorobenzoyl-CoA
6-Methylsalicylate / 6-Methylsalicylyl-CoA
N-Methylanthranilate / N-Methylanthraniloyl-CoA
1,4-Dihydroxy-2-naphthoate / 1,4-Dihydroxy-2-naphthoyl-CoA
4-Hydroxybenzoate / 4-Hydroxybenzoyl-CoA
4-Chlorobenzoate / 4-Chlorobenzoyl-CoA
2-Furoyl-CoA / 2-Furoate
Anthranilate / Anthraniloyl-CoA
3,4-Dihydro-7-methoxy-2-methylene-3-oxo-2H-1,4-benzoxazine-5-carbonyl-CoA / 3,4-Dihydro-7-methoxy-2-methylene-3-oxo-2H-1,4-benzoxazine-5-carboxylic acid
Benzoate / Benzoyl-CoA
3-Hydroxy-7,8-dimethoxy-6-isopropoxy-2-naphthoate / 3-Hydroxy-7,8-dimethoxy-6-isopropoxy-2-naphthoyl-CoA
2-Naphthoic acid / 2-Naphthoyl-CoA
2,4-Dichlorobenzoate / 2,4-Dichlorobenzoyl-CoA

Reactions:
ATP + 3-Hydroxybenzoate + CoA <=> AMP + Diphosphate + 3-Hydroxybenzoyl-CoA (R09589)
ATP + 2-Hydroxy-7-methoxy-5-methyl-1-naphthoate + CoA <=> AMP + Diphosphate + 2-Hydroxy-7-methoxy-5-methyl-1-naphthoyl-CoA (R10771)
4-Fluorobenzoate + CoA + ATP <=> 4-Fluorobenzoyl-CoA + AMP + Diphosphate (R08117)
ATP + 6-Methylsalicylate + CoA <=> AMP + Diphosphate + 6-Methylsalicylyl-CoA (R11370)
ATP + N-Methylanthranilate + CoA <=> AMP + Diphosphate + N-Methylanthraniloyl-CoA (R07416)
1,4-Dihydroxy-2-naphthoyl-CoA + H2O <=> 1,4-Dihydroxy-2-naphthoate + CoA (R07262)
4-Hydroxybenzoyl-CoA + H2O <=> 4-Hydroxybenzoate + CoA (R01301)
ATP + 4-Hydroxybenzoate + CoA <=> AMP + Diphosphate + 4-Hydroxybenzoyl-CoA (R01300)
ATP + 4-Chlorobenzoate + CoA <=> AMP + Diphosphate + 4-Chlorobenzoyl-CoA (R03932)
ATP + 2-Furoate + CoA <=> AMP + Diphosphate + 2-Furoyl-CoA (R02986)
ATP + Anthranilate + CoA <=> AMP + Diphosphate + Anthraniloyl-CoA (R00982)
3,4-Dihydro-7-methoxy-2-methylene-3-oxo-2H-1,4-benzoxazine-5-carboxylic acid <=> 3,4-Dihydro-7-methoxy-2-methylene-3-oxo-2H-1,4-benzoxazine-5-carbonyl-CoA (R11365)
ATP + Benzoate + CoA <=> AMP + Diphosphate + Benzoyl-CoA (R01422)
3-Hydroxy-7,8-dimethoxy-6-isopropoxy-2-naphthoate + CoA <=> 3-Hydroxy-7,8-dimethoxy-6-isopropoxy-2-naphthoyl-CoA (R11390)
2-Naphthoyl-CoA + H2O <=> 2-Naphthoic acid + CoA (R07881)
CoA + ATP + 2,4-Dichlorobenzoate <=> Diphosphate + 2,4-Dichlorobenzoyl-CoA + AMP (R05451)

Pathways:
Ubiquinone and other terpenoid-quinone biosynthesis (rn00130)
Benzoate degradation (rn00362)
Fluorobenzoate degradation (rn00364)
Furfural degradation (rn00365)
Phenazine biosynthesis (rn00405)
Naphthalene degradation (rn00626)
Aminobenzoate degradation (rn00627)
Biosynthesis of various alkaloids (rn00996)
Biosynthesis of various antibiotics (rn00998)
Biosynthesis of enediyne antibiotics (rn01059)
Metabolic pathways (rn01100)
Biosynthesis of secondary metabolites (rn01110)
Microbial metabolism in diverse environments (rn01120)
Degradation of aromatic compounds (rn01220)
Biosynthesis of cofactors (rn01240)

Orthologs:
4-hydroxybenzoyl-CoA thioesterase [EC:3.1.2.23] (K01075)
4-hydroxybenzoate-CoA ligase [EC:6.2.1.27 6.2.1.25] (K04105)
benzoate-CoA ligase [EC:6.2.1.25] (K04110)
2-aminobenzoate-CoA ligase [EC:6.2.1.32] (K08295)
anthranilate-CoA ligase [EC:6.2.1.32] (K09460)
1,4-dihydroxy-2-naphthoyl-CoA hydrolase [EC:3.1.2.28] (K12073)
4-chlorobenzoate-CoA ligase [EC:6.2.1.33] (K14417)
2-furoate---CoA ligase [EC:6.2.1.31] (K16876)
anthranilate-CoA ligase [EC:6.2.1.32] (K18000)
1,4-dihydroxy-2-naphthoyl-CoA hydrolase [EC:3.1.2.28] (K19222)
2-hydroxy-7-methoxy-5-methyl-1-naphthoate---CoA ligase [EC:6.2.1.43] (K20423)
3-hydroxybenzoate/4-hydroxybenzoate---CoA ligase [EC:6.2.1.37 6.2.1.27] (K20458)
CoA-ligase (K21179)
CoA ligase [EC:6.2.1.-] (K21191)
acyl-CoA synthetase (K21225)
